Curated chemical-gene interactions, Comparative Toxicogenomics Database
Organism: Chlorocebus sabaeus

Interactions in context:
- the compound inhibits the reaction [cobaltous chloride results in decreased expression of SOD3 mRNA] (PMID 19031313)

Compound: SB 203580 (MeSH C093642)
